Glucose-6-phosphate isomerase (gene PGI, UniProt Q1J8N2, HMDBP13133); also called GPI, Phosphoglucose isomerase, Phosphohexose isomerase, PGI, PHI

Organism: Streptococcus pyogenes MGAS10750
EC: 5.3.1.9
Domains: PGI (PF00342)

Reactions
Glucose 6-phosphate = Fructose 6-phosphate (experimental data)
Glucose 6-phosphate = beta-D-Glucose 6-phosphate (experimental data; R02739)
Glucose 6-phosphate = Beta-D-Fructose 6-phosphate (experimental data; R02740)
beta-D-Glucose 6-phosphate = Beta-D-Fructose 6-phosphate (experimental data; R03321)

Pathways
Amino sugar and nucleotide sugar metabolism (map00520); Biosynthesis of secondary metabolites (map01110); Carbon metabolism (map01200); glycolysis; Glycolysis / Gluconeogenesis (map00010); Microbial metabolism in diverse environments (map01120); Pentose phosphate pathway (map00030); Starch and sucrose metabolism (map00500)

Gene Ontology
Biological process: gluconeogenesis; glycolysis
Cellular component: cytoplasm
Molecular function: glucose-6-phosphate isomerase activity

References
PMID 16636287